Diphenhydramine H1-Antihistamine Action (SMP0058785, PW059712)

Organism: Homo sapiens
Category: Metabolite Pathway / Drug Action

Summary
Diphenhydramine is a first-generation ethanolamine H1-antihistamine. H1-antihistamines interfere with the agonist action of histamine at the H1 receptor and are administered to attenuate inflammatory process in order to treat conditions such as allergic rhinitis, allergic conjunctivitis, and urticaria. Reducing the activity of the NF-κB immune response transcription factor through the phospholipase C and the phosphatidylinositol (PIP2) signalling pathways also decreases antigen presentation and the expression of pro-inflammatory cytokines, cell adhesion molecules, and chemotactic factors. Furthermore, lowering calcium ion concentration leads to increased mast cell stability which reduces further histamine release. First-generation antihistamines readily cross the blood-brain barrier and cause sedation and other adverse central nervous system (CNS) effects (e.g. nervousness and insomnia). Second-generation antihistamines are more selective for H1-receptors of the peripheral nervous system (PNS) and do not cross the blood-brain barrier. Consequently, these newer drugs elicit fewer adverse drug reactions.

Proteins
Gβ (GNB1, P62873); Protein kinase C beta type (PRKCB, P05771); Inositol 1,4,5-trisphosphate receptor type 1 (ITPR1, Q14643); Guanine nucleotide-binding protein G(q) subunit alpha (GNAQ, P50148); 1-phosphatidylinositol 4,5-bisphosphate phosphodiesterase beta-1 (PLCB1, Q9NQ66); Gγ (GNG2, P59768); Nuclear factor NF-kappa-B p105 subunit (NFKB1, P19838); Histamine H1 receptor (HRH1, P35367)

Metabolites
1,2-diacyl-sn-glycerol; Calcium; Diphenhydramine; Guanosine diphosphate; Guanosine triphosphate; Histamine; Inositol 1,4,5-trisphosphate; Water; phosphatidylinositol 4,5-bisphosphate

Reactions
1. Transport: Calcium [Endoplasmic Reticulum] => Calcium [Cytoplasm]; transporter: Inositol 1,4,5-trisphosphate receptor type 1 (ITPR1)
2. Histamine H1 receptor (Homo sapiens)_Gαq (Homo sapiens)_Guanosine diphosphate_Gβγ (Homo sapiens) (HRH1, GNAQ, GNB1, GNG2) => Histamine_Histamine H1 receptor (Homo sapiens) (HRH1) + Guanosine triphosphate_Gαq (Homo sapiens) (GNAQ) + Gβγ (GNB1, GNG2); in Cell Membrane
3. Water + phosphatidylinositol 4,5-bisphosphate => 1,2-diacyl-sn-glycerol + Inositol 1,4,5-trisphosphate; catalysed by 1-phosphatidylinositol 4,5-bisphosphate phosphodiesterase beta-1 (PLCB1); in Cell Membrane

Regulation
[Guanosine triphosphate:Gαq] activates (+) Phospholipase C, beta 1
Histamine activates (+) [Histamine H1 receptor:Gαq:Guanosine diphosphate:Gβγ]
1,2-Diacyl-sn-glycerol activates (+) protein kinase C beta
Inositol 1,4,5-trisphosphate activates (+) Inositol 1,4,5-trisphosphate receptor type 1 (ITPR1)
protein kinase C beta activates (+) Nuclear factor NF-kappa-B p105 subunit (NFKB1)
Calcium activates (+) protein kinase C beta
Diphenhydramine inhibits (-) [Histamine:Histamine H1 receptor]

Linked pathways
Mast Cells Release Histamine via Histamine

References
PMID 22035879, PMID 7913608, PMID 2174351, PMID 11118617, PMID 10760467, PMID 9628581, PMID 27108799, PMID 3095147, PMID 16710414, PMID 10833460, PMID 17974005